1-octadec-11-enoyl-sn-glycerol 3-phosphate (cpd15328) in ModelSEED biochemistry

formula C21H40O7P, charge -1, mass 435.0

BiGG 1odec11eg3p

Formed in:
- 2 H+ + Glycerol-3-phosphate + Octadecenoyl-ACP <=> ACP + 1-octadec-11-enoyl-sn-glycerol 3-phosphate (rxn08552, EC 2.3.1.15)
- H2O + 1,2-dioctadec-11-enoyl-sn-glycerol 3-phosphate <=> H+ + octadecenoate + 1-octadec-11-enoyl-sn-glycerol 3-phosphate (rxn09150, EC 3.1.1.4)
- Glycerol-3-phosphate + (11Z)-octadecenoyl-coa <=> CoA + 1-octadec-11-enoyl-sn-glycerol 3-phosphate (rxn34960)
- 2 H+ + Glycerol-3-phosphate + cis-octadec-11-enoyl-[acyl-carrier protein] <=> ACP + 1-octadec-11-enoyl-sn-glycerol 3-phosphate (rxn34963)
- 1,2-Diacyl-sn-glycerol (1-hexadecanoyl,2-(11Z)-octadecenoyl, 16:0/18:1(11Z)) + 1-(11Z)-octadecenoyl,2-hexadecanoyl-sn-glycerol 3-phosphate <=> 1-octadec-11-enoyl-sn-glycerol 3-phosphate + Triacylglycerol (16:0/18:1(11Z)/16:0) (rxn35021)
- 1,2-Diacyl-sn-glycerol (1-hexadecanoyl,2-(11Z)-octadecenoyl, 16:0/18:1(11Z)) + 1-(11Z)-octadecenoyl,2-(11Z)-octadecenoyl-sn-glycerol 3-phosphate <=> 1-octadec-11-enoyl-sn-glycerol 3-phosphate + Triacylglycerol (16:0/18:1(11Z)/18:1(11Z)) (rxn35024)
- 1,2-Diacyl-sn-glycerol (1-hexadecanoyl,2-(11Z)-octadecenoyl, 16:0/18:1(11Z)) + 1-(11Z)-octadecenoyl,2-(9Z)-octadecenoyl-sn-glycerol 3-phosphate <=> 1-octadec-11-enoyl-sn-glycerol 3-phosphate + Triacylglycerol (16:0/18:1(11Z)/18:1(9Z)) (rxn35028)
- 1,2-Diacyl-sn-glycerol (1-hexadecanoyl,2-(9Z)-octadecenoyl, 16:0/18:1(9Z)) + 1-(11Z)-octadecenoyl,2-hexadecanoyl-sn-glycerol 3-phosphate <=> 1-octadec-11-enoyl-sn-glycerol 3-phosphate + Triacylglycerol (16:0/18:1(9Z)/16:0) (rxn35030)
- 1,2-Diacyl-sn-glycerol (1-hexadecanoyl,2-(9Z)-octadecenoyl, 16:0/18:1(9Z)) + 1-(11Z)-octadecenoyl,2-(11Z)-octadecenoyl-sn-glycerol 3-phosphate <=> 1-octadec-11-enoyl-sn-glycerol 3-phosphate + Triacylglycerol (16:0/18:1(9Z)/18:1(11Z)) (rxn35033)
- 1,2-Diacyl-sn-glycerol (1-hexadecanoyl,2-(9Z)-octadecenoyl, 16:0/18:1(9Z)) + 1-(11Z)-octadecenoyl,2-(9Z)-octadecenoyl-sn-glycerol 3-phosphate <=> 1-octadec-11-enoyl-sn-glycerol 3-phosphate + Triacylglycerol (16:0/18:1(9Z)/18:1(9Z)) (rxn35037)
- 1,2-Diacyl-sn-glycerol (1-octadecanoyl,2-(9Z)-octadecenoyl, 18:0/18:1(9Z)) + 1-(11Z)-octadecenoyl,2-hexadecanoyl-sn-glycerol 3-phosphate <=> 1-octadec-11-enoyl-sn-glycerol 3-phosphate + Triacylglycerol (18:0/18:1(9Z)/16:0) (rxn35039)
- 1,2-Diacyl-sn-glycerol (1-octadecanoyl,2-(9Z)-octadecenoyl, 18:0/18:1(9Z)) + 1-(11Z)-octadecenoyl,2-(11Z)-octadecenoyl-sn-glycerol 3-phosphate <=> 1-octadec-11-enoyl-sn-glycerol 3-phosphate + Triacylglycerol (18:0/18:1(9Z)/18:1(11Z)) (rxn35042)
- 1,2-Diacyl-sn-glycerol (1-octadecanoyl,2-(9Z)-octadecenoyl, 18:0/18:1(9Z)) + 1-(11Z)-octadecenoyl,2-(9Z)-octadecenoyl-sn-glycerol 3-phosphate <=> 1-octadec-11-enoyl-sn-glycerol 3-phosphate + Triacylglycerol (18:0/18:1(9Z)/18:1(9Z)) (rxn35046)
- 1,2-Diacyl-sn-glycerol (1,2-di-(11Z)-octadecenoyl, 18:1(11Z)/18:1(11Z)) + 1-(11Z)-octadecenoyl,2-hexadecanoyl-sn-glycerol 3-phosphate <=> 1-octadec-11-enoyl-sn-glycerol 3-phosphate + Triacylglycerol (18:1(11Z)/18:1(11Z)/16:0) (rxn35048)
- 1,2-Diacyl-sn-glycerol (1,2-di-(11Z)-octadecenoyl, 18:1(11Z)/18:1(11Z)) + 1-(11Z)-octadecenoyl,2-(11Z)-octadecenoyl-sn-glycerol 3-phosphate <=> 1-octadec-11-enoyl-sn-glycerol 3-phosphate + Triacylglycerol (18:1(11Z)/18:1(11Z)/18:1(11Z)) (rxn35051)
- 1,2-Diacyl-sn-glycerol (1,2-di-(11Z)-octadecenoyl, 18:1(11Z)/18:1(11Z)) + 1-(11Z)-octadecenoyl,2-(9Z)-octadecenoyl-sn-glycerol 3-phosphate <=> 1-octadec-11-enoyl-sn-glycerol 3-phosphate + Triacylglycerol (18:1(11Z)/18:1(11Z)/18:1(9Z)) (rxn35055)
- 1,2-Diacyl-sn-glycerol (1-(11Z)-octadecenoyl,2-(9Z)-octadecenoyl, 18:1(11Z)/18:1(9Z)) + 1-(11Z)-octadecenoyl,2-hexadecanoyl-sn-glycerol 3-phosphate <=> 1-octadec-11-enoyl-sn-glycerol 3-phosphate + Triacylglycerol (18:1(11Z)/18:1(9Z)/16:0) (rxn35057)
- 1,2-Diacyl-sn-glycerol (1-(11Z)-octadecenoyl,2-(9Z)-octadecenoyl, 18:1(11Z)/18:1(9Z)) + 1-(11Z)-octadecenoyl,2-(11Z)-octadecenoyl-sn-glycerol 3-phosphate <=> 1-octadec-11-enoyl-sn-glycerol 3-phosphate + Triacylglycerol (18:1(11Z)/18:1(9Z)/18:1(11Z)) (rxn35060)
- 1,2-Diacyl-sn-glycerol (1-(11Z)-octadecenoyl,2-(9Z)-octadecenoyl, 18:1(11Z)/18:1(9Z)) + 1-(11Z)-octadecenoyl,2-(9Z)-octadecenoyl-sn-glycerol 3-phosphate <=> 1-octadec-11-enoyl-sn-glycerol 3-phosphate + Triacylglycerol (18:1(11Z)/18:1(9Z)/18:1(9Z)) (rxn35064)
- 1,2-Diacyl-sn-glycerol (1-(9Z)-octadecenoyl,2-(11Z)-octadecenoyl, 18:1(9Z)/18:1(11Z)) + 1-(11Z)-octadecenoyl,2-hexadecanoyl-sn-glycerol 3-phosphate <=> 1-octadec-11-enoyl-sn-glycerol 3-phosphate + Triacylglycerol (18:1(9Z)/18:1(11Z)/16:0) (rxn35066)
- 1,2-Diacyl-sn-glycerol (1-(9Z)-octadecenoyl,2-(11Z)-octadecenoyl, 18:1(9Z)/18:1(11Z)) + 1-(11Z)-octadecenoyl,2-(11Z)-octadecenoyl-sn-glycerol 3-phosphate <=> 1-octadec-11-enoyl-sn-glycerol 3-phosphate + Triacylglycerol (18:1(9Z)/18:1(11Z)/18:1(11Z)) (rxn35069)
- 1,2-Diacyl-sn-glycerol (1-(9Z)-octadecenoyl,2-(11Z)-octadecenoyl, 18:1(9Z)/18:1(11Z)) + 1-(11Z)-octadecenoyl,2-(9Z)-octadecenoyl-sn-glycerol 3-phosphate <=> 1-octadec-11-enoyl-sn-glycerol 3-phosphate + Triacylglycerol (18:1(9Z)/18:1(11Z)/18:1(9Z)) (rxn35073)
- 1,2-Diacyl-sn-glycerol (1,2-di-(9Z)-octadecenoyl, 18:1(9Z)/18:1(9Z)) + 1-(11Z)-octadecenoyl,2-hexadecanoyl-sn-glycerol 3-phosphate <=> 1-octadec-11-enoyl-sn-glycerol 3-phosphate + Triacylglycerol (18:1(9Z)/18:1(9Z)/16:0) (rxn35075)
- 1,2-Diacyl-sn-glycerol (1,2-di-(9Z)-octadecenoyl, 18:1(9Z)/18:1(9Z)) + 1-(11Z)-octadecenoyl,2-(11Z)-octadecenoyl-sn-glycerol 3-phosphate <=> 1-octadec-11-enoyl-sn-glycerol 3-phosphate + Triacylglycerol (18:1(9Z)/18:1(9Z)/18:1(11Z)) (rxn35078)
- 1,2-Diacyl-sn-glycerol (1,2-di-(9Z)-octadecenoyl, 18:1(9Z)/18:1(9Z)) + 1-(11Z)-octadecenoyl,2-(9Z)-octadecenoyl-sn-glycerol 3-phosphate <=> 1-octadec-11-enoyl-sn-glycerol 3-phosphate + Triacylglycerol (18:1(9Z)/18:1(9Z)/18:1(9Z)) (rxn35082)
Consumed in:
- H+ + Octadecenoyl-ACP + 1-octadec-11-enoyl-sn-glycerol 3-phosphate <=> ACP + 1,2-dioctadec-11-enoyl-sn-glycerol 3-phosphate (rxn08089, EC 2.3.1.51)
- H2O + 1-octadec-11-enoyl-sn-glycerol 3-phosphate <=> 2 H+ + Glycerol-3-phosphate + octadecenoate (rxn08802, EC 3.1.1.5)
- Palmitoyl-ACP + 1-octadec-11-enoyl-sn-glycerol 3-phosphate <=> ACP + 1-(11Z)-octadecenoyl,2-hexadecanoyl-sn-glycerol 3-phosphate (rxn34850)
- 1-octadec-11-enoyl-sn-glycerol 3-phosphate + cis-octadec-9-enoyl-[acyl-carrier protein] ((9Z)-n-C18:1) <=> ACP + 1-(11Z)-octadecenoyl,2-(9Z)-octadecenoyl-sn-glycerol 3-phosphate (rxn34851)
- Palmitoyl-CoA + 1-octadec-11-enoyl-sn-glycerol 3-phosphate <=> CoA + 1-(11Z)-octadecenoyl,2-hexadecanoyl-sn-glycerol 3-phosphate (rxn34859)
- 1-octadec-11-enoyl-sn-glycerol 3-phosphate + (11Z)-octadecenoyl-coa <=> CoA + 1-(11Z)-octadecenoyl,2-(11Z)-octadecenoyl-sn-glycerol 3-phosphate (rxn34860)
- Oleoyl-CoA + 1-octadec-11-enoyl-sn-glycerol 3-phosphate <=> CoA + 1-(11Z)-octadecenoyl,2-(9Z)-octadecenoyl-sn-glycerol 3-phosphate (rxn34861)